iAF1260: Extracellular exchange
Organism: Escherichia coli str. K-12 substr. MG1655
299 reactions.

Boundary reactions, extracellular space, leaves the system: O-Acetyl-L-serine; Adenine; Ferroxamine minus Fe(3); Adenosine; Adenosylcobalamin; Silver; Agmatine; Formate; 2-Oxoglutarate; Beta-Alanine; D-Alanine; L-Alanine; D-Alanyl-D-alanine; D-Allose; Allantoin; (R)-Propane-1,2-diol; AMP; D-Fructose; N-Acetyl-D-glucosamine(anhydrous)N-Acetylmuramic acid; L-Arabinose; Aerobactin minus Fe3; (S)-Propane-1,2-diol; 1,4-alpha-D-glucan; 1,5-Diaminopentane; 2',3'-Cyclic AMP; Aerobactin; 2',3'-Cyclic CMP; L-Arginine; Fructoselysine; L-Ascorbate; L-Asparagine; 2',3'-Cyclic GMP; 2',3'-Cyclic UMP; Arsenite; D-Fructuronate; L-Aspartate; 2,3-diaminopropionate; Meso-2,6-Diaminoheptanedioate; Butyrate (n-C4:0); Butanesulfonate; 2-Dehydro-3-deoxy-D-gluconate; L-Fucose; 3,4-Dihydroxyphenylacetaldehyde; 3 AMP; 3 CMP; Cobinamide; Cadmium; Cys Gly; Guanosine 3 phosphate; 3-hydroxycinnamic acid; 3-(3-hydroxy-phenyl)propionate; 3 UMP; Choline; Citrate; 4-Aminobutanoate; 4-Hydroxyphenylacetaldehyde; Fumarate; 5-Dehydro-D-gluconate; L-alanine-D-glutamate-meso-2,6-diaminoheptanedioate-D-alanine; CMP; L-alanine-D-glutamate-meso-2,6-diaminoheptanedioate; D-Glucose 1-phosphate; Acetate; Acetoacetate; Acetaldehyde; Core oligosaccharide lipid A; Coprogen; Coprogen unloaded (no Fe(III)); L-Carnitine; N-Acetyl-D-galactosamine 1-phosphate; N-Acetyl-D-galactosamine; Cytosine; N-Acetyl-D-glucosamine 1-phosphate; Sn-Glycero-3-phosphocholine; N-Acetyl-D-glucosamine; N-Acetyl-D-mannosamine; Cu+; Hydrogen cyanide; N-Acetylmuramate; N-Acetylneuraminate; 4-Amino-4-deoxy-L-arabinose modified core oligosaccharide lipid A; Cyanate; D-Cysteine; L-Cysteine; Sn-Glycero-3-phosphoethanolamine; Cytidine; Deoxyadenosine; DAMP; Maltohexaose; Glycerophosphoglycerol; Maltopentaose; Maltotriose; Decanoate (n-C10:0); DCMP; Deoxycytidine; Maltotetraose; Dodecanoate (n-C12:0); D-Mannose 6-phosphate; Sn-Glycero-3-phospho-1-inositol; D-Mannose; 2(alpha-D-Mannosyl)-D-glycerate; DGMP; Deoxyguanosine; Melibiose; Glycerophosphoserine; D-Methionine; Dihydroxyacetone; DIMP C10H12N4O7P; L-Methionine; Deoxyinosine; L-methionine-R-sulfoxide; D-Glucose 6-phosphate; L-Methionine Sulfoxide; Dimethyl sulfide; Dimethyl sulfoxide; Dopamine; DTMP; DUMP; Deoxyuridine; (enterobacterial common antigen)x4 core oligosaccharide lipid A; Phosphoethanolamine KDO(2)-lipid (A); Myo-Inositol hexakisphosphate; S-Methyl-L-methionine; D-Mannitol; Methanesulfonate; Enterochelin; Ethanolamine; Nitrous oxide; Ethanesulfonate; Alpha-D-Galactose 1-phosphate; Ethanol; D-Fructose 6-phosphate; Formaldehyde; Nicotinate; Nickel; NMN; Nitrite; Nitrate; D-Galactose; Nitric oxide; (O16 antigen)x4 core oligosaccharide lipid A; Fe(III)dicitrate; Ferric 2,3-dihydroxybenzoylserine; Fe(III)hydroxamate; Fe(III)hydoxamate, unloaded; Ferrichrome; Superoxide anion; Octadecanoate (n-C18:0); Octadecenoate (n-C18:1); Octanoate (n-C8:0).

Boundary reactions, extracellular space, leaves the system: Ferrichrome minus Fe(III); Fe-enterobactin; Generic ferrioxamine-Fe-III; Ornithine; Beta D-Galactose; Orotate; Phenylacetaldehyde; Phenethylamine; L-Phenylalanine; D-Galactarate; Tyramine; Protoheme; L-Tyrosine; D-Galactonate; Phosphotyrosine; (R)-Pantothenate; Propionate (n-C3:0); Propanal; UDP-N-acetyl-D-glucosamine; UDP-N-acetyl-D-galactosamine; Phenylpropanoate; L-Galactonate; Phosphonate; L-Proline; UDPglucose; UDPgalactose; UDP-D-glucuronate; L-Prolinylglycine; Galactitol; Psicoselysine; O-Phospho-L-serine; UMP; Uracil; Urea; Uridine; L-Valine; Xanthine; Putrescine; Pyruvate; Alpha-D-Ribose 5-phosphate; D-Ribose; L-Rhamnose; D-Sorbitol; Xanthosine 5'-phosphate; Xanthosine; D-Galacturonate; D-Xylose; L-Xylulose; D-Serine; L-Serine; Shikimate; Sulfur dioxide; Sulfite; D-Glucosamine 6-phosphate; Spermidine; Succinate; Sucrose; Sulfoacetate; D-Glucosamine; L-tartrate; Taurine; Thiocyanate; Thiamin; L-Threonine; L-Threonine O-3-phosphate; Thymine; Thymidine; Trimethylamine; Gamma-butyrobetaine; Trimethylamine N-oxide; Trehalose; L-Tryptophan; GDP; Thiosulfate; Tetradecanoate (n-C14:0); Tetradecenoate (n-C14:1); D-Gluconate; D-Glucarate; D-Glucuronate 1-phosphate; D-Glucuronate; L-Glutamine; L-Glutamate; Glycine; D-Glyceraldehyde; Glycine betaine; Glycerol 2-phosphate; Glycerol 3-phosphate; Glycerol; (R)-Glycerate; Glycolate; GMP; Guanosine; Oxidized glutathione; Reduced glutathione; GTP; Guanine; Hydrogen; Hydrogen peroxide; Hydrogen sulfide; Hepta-acylated core oligosaccharide lipid A (E. coli); Hepta-acylated KDO(2)-lipid (A); Hexadecanoate (n-C16:0); Hexadecenoate (n-C16:1); Mercury charged 2; L-Histidine; L-Homoserine; Hexanoate (n-C6:0); Hypoxanthine; L-Idonate; L-Isoleucine; IMP; Indole; Myo-Inositol; Inosine; Isethionic acid; KDO(2)-lipid IV(A); D-Lactate; L-Lactate; Lactose; L-Leucine; KDO(2)-lipid (A); Cold adapted KDO(2)-lipid (A); L-Lysine; L-Lyxose; D-Malate; L-Malate; Maltose.

Boundary reactions, extracellular space, both ways: Calcium; Cob(I)alamin; Chloride; CO2; Co2+; Copper; Magnesium; Manganese; Molybdate; Sodium; Ammonium; Fe2+; Iron (Fe3+); O2; Tungstate; Phosphate; Zinc; Sulfate; D-Glucose; H2O; H+; Potassium.